# STRN4
Type: protein
Organism: Homo sapiens
Identifier: Q9NRL3
Protein name: Striatin-4

Targets:
1. STRN4 up-regulates the activity of PPP2CA by binding. PMID 29802198
2. STRN4 up-regulates the activity of PPP2CB by binding. PMID 29802198